mtmr12 (ZFIN:ZDB-GENE-050401-1)
GO-CAM causal activity model. Organism: Danio rerio.

Annotated activities:
- mtmr12 acts causally upstream of or within skeletal muscle fiber development [PMID 23818870]
- mtmr12 acts causally upstream of or within locomotory behavior [PMID 23818870]